hsa-miR-208a-3p
Homo sapiens, miRTarBase

Content: experimentally tested microRNA to target interactions; genes are those of the organism named

Repressed targets with strong evidence (9):
- PDCD4 (programmed cell death 4): Luciferase reporter assay, qRT-PCR, Western blot; PMID 27634902
- MED13 (mediator complex subunit 13): Luciferase reporter assay, qRT-PCR, Western blot (site CUAAAAUAUAUGUAAUCGUCUUAA); PMID 17379774
- ETS1 (ETS proto-oncogene 1, transcription factor): Luciferase reporter assay, Microarray, qRT-PCR, Western blot (site UCCUUAAAAAAAUAUCGUCUUAA, UCCUUAAAAAAAUAU); PMID 20576608
- QKI (QKI, KH domain containing RNA binding): Luciferase reporter assay; PMID 28283792; Luciferase reporter assay; PMID 28283792
- CACNB2 (calcium voltage-gated channel auxiliary subunit beta 2): Luciferase reporter assay; PMID 27545043
- SRCIN1 (SRC kinase signaling inhibitor 1): Luciferase reporter assay, Western blotting, qRT-PCR (site UUUAAGUGAAGUGUCUUAAC); PMID 31432113
- SOX6 (SRY-box transcription factor 6): Luciferase reporter assay, Western blot (site UUACAUCAGCAGAAUGGUCUUA, CUUAAUAUUUUGAAAGUCUUAAA); PMID 25023649
- CDKN1A (cyclin dependent kinase inhibitor 1A): qRT-PCR, Luciferase reporter assay, Western blot; Luciferase reporter assay, Western blot (site UUUGUGUGUCUUA); PMID 20190813, 26754670
- CACNA1C (calcium voltage-gated channel subunit alpha1 C): Luciferase reporter assay; PMID 27545043

Weak evidence from HITS-CLIP, PMID 19536157 (1):
NLN

Weak evidence from HITS-CLIP, PMID 23313552 (3):
FGD4, NRIP1, UTP18

Weak evidence from HITS-CLIP, PMID 23824327 (4):
- ARHGAP12 (Rho GTPase activating protein 12)
- DGKG (diacylglycerol kinase gamma)
- MAPK10 (mitogen-activated protein kinase 10)
- WWC2 (WW and C2 domain containing 2)

Weak evidence from HITS-CLIP, PMID 27418678 (2):
- PSMB9 (proteasome 20S subunit beta 9)
- LEP (leptin)

Weak evidence from PAR-CLIP, PMID 20371350 (5):
- CPEB2 (cytoplasmic polyadenylation element binding protein 2)
- UBE2V2 (ubiquitin conjugating enzyme E2 V2)
- UBN2 (ubinuclein 2)
- EIF2AK4 (eukaryotic translation initiation factor 2 alpha kinase 4)
- GXYLT1 (glucoside xylosyltransferase 1)

Weak evidence from PAR-CLIP, PMID 21572407 (4):
- AXIN2 (axin 2)
- MDM2 (MDM2 proto-oncogene)
- PPP6C (protein phosphatase 6 catalytic subunit)
- YTHDF1 (YTH N6-methyladenosine RNA binding protein F1)

Weak evidence from PAR-CLIP, PMID 22012620 (5):
- ASAP3 (ArfGAP with SH3 domain, ankyrin repeat and PH domain 3)
- BKGD (beta-keto-L-gulonate decarboxylase)
- ERI1 (exoribonuclease 1)
- INIP (INTS3 and NABP interacting protein)
- RPS4Y1 (ribosomal protein S4 Y-linked 1)

Weak evidence from PAR-CLIP, PMID 22100165 (3):
- IQGAP2 (IQ motif containing GTPase activating protein 2)
- TMT1A (thiol methyltransferase 1A)
- CELF1 (CUGBP Elav-like family member 1)

Weak evidence from PAR-CLIP, PMID 22291592 (1):
SUGT1

Weak evidence from PAR-CLIP, PMID 23446348 (4):
- H3C2 (H3 clustered histone 2)
- RAB5C (RAB5C, member RAS oncogene family)
- EIF4A2 (eukaryotic translation initiation factor 4A2)
- H2AC7 (H2A clustered histone 7)

Weak evidence from PAR-CLIP, PMID 23592263 (7):
- LIN54 (lin-54 DREAM MuvB core complex component)
- APOBEC3F (apolipoprotein B mRNA editing enzyme catalytic subunit 3F)
- PAQR5 (progestin and adipoQ receptor family member 5)
- TUBB2A (tubulin beta 2A class IIa)
- SIKE1 (suppressor of IKBKE 1)
- SSRP1 (structure specific recognition protein 1)
- ZNF844 (zinc finger protein 844)

Weak evidence from PAR-CLIP, PMID 26701625 (2):
- AMBRA1 (autophagy and beclin 1 regulator 1)
- TUBB (tubulin beta class I)

Weak evidence from PAR-CLIP, PMID 27292025 (5):
BCL2L11, PMAIP1, ZNF107, WASHC2C, ASAP1
